MNXR206271: reaction in the MetaNetX namespace

Reaction: 1-Docosahexenoylglycerophosphocholine (Delta 4, 7, 10, 13, 16, 19), Sn1-Lpc (22:6) + R total 2 position = Phosphatidylcholine + H2O
Not balanced or not checked.
Compounds:
- 1-Docosahexenoylglycerophosphocholine (Delta 4, 7, 10, 13, 16, 19), Sn1-Lpc (22:6) (MNXM1560713; vmhM:pcholn226_hs), C30H51NO7P, charge 1, SMILES CCC=CCC=CCC=CCC=CCC=CCC=CCCC(=O)OCC(O)COP(=O)(O)OCC[N+](C)(C)C
- R total 2 position (MNXM1563867; vmhM:Rtotal2), CO2*, charge -1, SMILES [*]C(=O)[O-]
- Phosphatidylcholine (MNXM1564056; vmhM:pchol_hs), C10H18NO8P*2, charge 0, SMILES [*]C(=O)OCC(COP(=O)([O-])OCC[N+](C)(C)C)OC([*])=O
- H2O (WATER; mnx:WATER), H2O, charge 0, SMILES [H]O[H]

The same reaction in each source database:
- VMH PCHOLN226_HSPLA2: Water + Phosphatidylcholine => h + R total 2 position + 1-Docosahexenoylglycerophosphocholine (Delta 4, 7, 10, 13, 16, 19), Sn1-Lpc (22:6)
